Events in order:
1. Molecular initiating event: Inhibition, IKK complex [molecular level]
2. Key event: Activation, Tissue resident cells (Kuppfer cells) [cellular level]
3. Key event: Inhibition, Nuclear factor kappa B (NF-kB) [molecular level]
4. Key event: Increase, proinflammatory mediators (TNFalpha) [molecular level]
5. Key event: Activation, Caspase 8 pathway [molecular level]
6. Key event: Increase, Cell injury/death [cellular level]
7. Adverse outcome: Necrotic Tissue [tissue level]
8. Adverse outcome: Liver Injury [organ level]

Causal links:
- Inhibition, IKK complex leads to Inhibition, Nuclear factor kappa B (NF-kB) (adjacent, evidence high, quantitative understanding high)
- Activation, Tissue resident cells (Kuppfer cells) leads to Increase, proinflammatory mediators (TNFalpha) (adjacent, evidence high, quantitative understanding high)
- Inhibition, Nuclear factor kappa B (NF-kB) leads to Activation, Caspase 8 pathway (adjacent, evidence moderate, quantitative understanding moderate)
- Activation, Caspase 8 pathway leads to Increase, Cell injury/death (adjacent, evidence high, quantitative understanding high)
- Increase, Cell injury/death leads to Necrotic Tissue (adjacent, evidence high, quantitative understanding high)
- Necrotic Tissue leads to Liver Injury (adjacent, evidence high, quantitative understanding high)
- Increase, Cell injury/death leads to Activation, Tissue resident cells (Kuppfer cells) (non-adjacent, evidence moderate, quantitative understanding moderate)

Name: IKK complex inhibition leading to liver injury
Adverse outcome pathway 278, AOP-Wiki

Abstract:
Inflammation has a critical role in liver and other types of injury. Activation of inflammatory events leads to the release of several cytokines, including TNFalpha. When this proinflammatory cytokine is released it can stimulate the TNF-receptor (TNFR), leading to a cascade of pathway activations. However, chemicals can alter these pathways in several ways and influence the TNFR related cascades.
This AOP describes the key events of chemically induced IKK complex inhibition which leads to liver injury during TNF signaling. This AOP starts with the molecular initiating event “inhibition of the IKK complex”. When the IKK complex is inhibited, the NFkB pathway activation is disturbed, leading to less transcription of anti-apoptotic genes. Then, without apoptosis protection, the activation of Caspase 8, is not inhibited anymore. Caspase 8 activates caspase 3, leading to apoptosis, or cell death. Finally, too much cell death will lead to necrotic tissue and eventually liver failure.
This AOP will collect information about NFkB signaling and will contribute to the mechanistic insights of the inflammatory pathways during hepatotoxicity. Furthermore, since inflammation is a reoccurring KE in several AOPs, this AOP will expand the knowledge of current AOPs of the influence of TNF signaling and compound induced toxicity.